One subsystem of Curated model of A. baumannii ATCC 19606 (BioModels MODEL2406250008), a genome-scale metabolic model of Acinetobacter baumannii ATCC 19606 = CIP 70.34 = JCM 6841: 1 reaction and 2 genes.

reaction | equation | compartment | EC | gene rule | PMID
phosphoribosylaminoimidazole carboxylase | Aminoimidazole ribotide + CO2 + ATP → 1-(5-Phospho-D-ribosyl)-5-amino-4-imidazolecarboxylate + ADP + Orthophosphate | cytoplasm | 4.1.1.21 | PROKKA_01149 and PROKKA_01150 | -

Subsystem: Purine metabolism (De novo)